MNXR201143: reaction in the MetaNetX namespace

Reaction: reduced [NADPH--hemoprotein reductase] + ganoderate DM + O2 = oxidized [NADPH--hemoprotein reductase] + hainanate A + H2O
Not balanced or not checked.
Compounds:
- reduced [NADPH--hemoprotein reductase] (MNXM1090405; rheaG:11964)
- ganoderate DM (MNXM1129910; chebi:178026), C30H43O4, charge -1, SMILES C/C(=C\CC[C@@H](C)[C@H]1CC[C@@]2(C)C3=C(CC[C@]12C)[C@@]1(C)CCC(=O)C(C)(C)C1CC3=O)C(=O)[O-]
- O2 (MNXM735438; chebi:15379), O2, charge 0, SMILES O=O
- oxidized [NADPH--hemoprotein reductase] (MNXM1090406; rheaG:11965)
- hainanate A (MNXM1129911; chebi:178027), C30H43O5, charge -1, SMILES C/C(=C\[C@@H](O)C[C@@H](C)[C@H]1CC[C@@]2(C)C3=C(CC[C@]12C)[C@@]1(C)CCC(=O)C(C)(C)C1CC3=O)C(=O)[O-]
- H2O (WATER; mnx:WATER), H2O, charge 0, SMILES [H]O[H]

The same reaction in each source database:
- Rhea 68732: ganoderate DM + reduced [NADPH--hemoprotein reductase] + O2 = hainanate A + oxidized [NADPH--hemoprotein reductase] + H2O + H(+)
